Receptor: Oprk1
Organism: Mus musculus
Protein name: Kappa-type opioid receptor

Ligands in cell-cell communication lists:
- Pdyn (Proenkephalin-B): listed by Baccin 2020, Cain 2020, CellChatDB v2, CellTalkDB, ConnectomeDB2025, LIANA mouse consensus, NeuronChatDB, NicheNet v1, Skelly 2018, Yuzwa 2016; OPIOID signalling; secreted signaling; KEGG: mmu04080; Neuropeptide; inferred from the human pair; secreted ligand; curators' verdict: not expressed; PMID 28425121, 30138645, 39009835, 7869844, 8170987, 7624359, 9686407, 9262330, 1967312
- Pomc (Pro-opiomelanocortin): listed by Baccin 2020, Cain 2020, CellChatDB v2, ConnectomeDB2025, LIANA mouse consensus, NicheNet v1, OmniPath ligrecextra, Skelly 2018; OPIOID signalling; secreted signaling; KEGG: mmu04080; inferred from the human pair; stimulation; secreted ligand; curators' verdict: not expressed; PMID 8624732, 7624359, 9686407
- Penk (Proenkephalin-A): listed by Cain 2020, CellChatDB v2, ConnectomeDB2025, LIANA mouse consensus, NicheNet v1, OmniPath ligrecextra, Skelly 2018; OPIOID signalling; secreted signaling; KEGG: mmu04080; inferred from the human pair; stimulation; PMID 8624732, 32196115, 15082510
- A2ANF0: listed by OmniPath ligrecextra; stimulation; PMID 1967312, 7624359, 7869844, 9262330, 8170987, 9686407, 39009835, 36638794, 37285260, 17503481
- Agt (Angiotensinogen): listed by NicheNet v1; predicted
- Anxa1 (Annexin A1): listed by NicheNet v1; predicted
- Apln (Apelin): listed by NicheNet v1; predicted
- App (Amyloid-beta precursor protein): listed by NicheNet v1; predicted
- C3 (Complement C3): listed by NicheNet v1; predicted
- Ccl19 (C-C motif chemokine 19): listed by NicheNet v1; predicted
- Ccl20 (C-C motif chemokine 20): listed by NicheNet v1; predicted
- Ccl21a (C-C motif chemokine 21a): listed by NicheNet v1; predicted
- Ccl25 (C-C motif chemokine 25): listed by NicheNet v1; predicted
- Ccl28 (C-C motif chemokine 28): listed by NicheNet v1; predicted
- Ccl5 (C-C motif chemokine 5): listed by NicheNet v1; predicted
- Cort (Cortistatin): listed by NicheNet v1; predicted
- Cxcl1 (Growth-regulated alpha protein): listed by NicheNet v1; predicted
- Cxcl10 (C-X-C motif chemokine 10): listed by NicheNet v1; predicted
- Cxcl11 (C-X-C motif chemokine 11): listed by NicheNet v1; predicted
- Cxcl12 (Stromal cell-derived factor 1): listed by NicheNet v1; predicted
- Cxcl13 (C-X-C motif chemokine 13): listed by NicheNet v1; predicted
- Cxcl16 (C-X-C motif chemokine 16): listed by NicheNet v1; predicted
- Cxcl2 (C-X-C motif chemokine 2): listed by NicheNet v1; predicted
- Cxcl5 (C-X-C motif chemokine 5): listed by NicheNet v1; predicted
- Cxcl9 (C-X-C motif chemokine 9): listed by NicheNet v1; predicted
- Gal (Galanin peptides): listed by NicheNet v1; predicted
- Gm13306: listed by NicheNet v1; predicted
- Hc: listed by NicheNet v1; predicted
- Hebp1 (Heme-binding protein 1): listed by NicheNet v1; predicted
- Insl5 (Insulin-like peptide INSL5): listed by NicheNet v1; predicted
- Kng1 (Kininogen-1): listed by NicheNet v1; predicted
- Nms (Neuromedin-S): listed by NicheNet v1; predicted
- Nmu (Neuromedin-U): listed by NicheNet v1; predicted
- Npb (Neuropeptide B): listed by NicheNet v1; predicted
- Npw: listed by NicheNet v1; predicted
- Npy (Pro-neuropeptide Y): listed by NicheNet v1; predicted
- Pf4 (Platelet factor 4): listed by NicheNet v1; predicted
- Pmch (Pro-MCH): listed by NicheNet v1; predicted
- Pnoc (Prepronociceptin): listed by NicheNet v1; predicted
- Ppbp: listed by NicheNet v1; predicted
- Ppy (Pancreatic polypeptide prohormone): listed by NicheNet v1; predicted
- Pyy (Peptide YY): listed by NicheNet v1; predicted
- Rln3 (Relaxin-3): listed by NicheNet v1; predicted
- Saa1 (Serum amyloid A-1 protein): listed by NicheNet v1; predicted
- Sst (Somatostatin): listed by NicheNet v1; predicted
- b-Endorphin (made or released through Pomc): listed by CellChatDB v2; OPIOID signalling; non-protein signaling; PMID 29934561, 34724150